Automatic matches of the figure's words to Homo sapiens gene names (unchecked): CDH1, TLR4, CTNNB1, MYD88, TNF, TLR2, COIL, TIGIT
Automatic matches of the figure's words to Mus musculus gene names (unchecked): Cdh1, Tlr4, Ctnnb1, Myd88, Tnf, Tlr2, Coil, Tigit

Caption: Diagram summarizing the oncogenic interaction between the gut microbiome and CRC. The Fap2 protein combined with Gal-GalNAc is enriched on the surface of CRC cells to promote the colonization of F.nucleatum. F. nucleatum binds to E-cadherin on intestinal epithelial cells through FadA , activates the β-catenin signaling pathway, induces NF-κB pathway activation and upregulates pro-inflammatory cytokines, produces Fap2 to bind to TIGIT receptors on NK cells and other TILs. F.nucleatum activate NF-κB pathway via TLR4 and MYD88 to promote cell proliferation and invasion. Peptostreptococcus anaerobius increase the level of ROS via TLR2 and/or TLR4 signaling pathways. ETBF induce IL-17 and NF-κB pathway to enhance the production of C-X-C chemokine. MDSCs recruited by ETBF via IL-17 to inhibit the activity of cytotoxic CD8 + T cells. ETBF enhances the expression of MMP9 and VEGFA to induce neovascularization through IL-17. E. coli can also increase the level of ROS and promote the accumulation of spontaneous mutations. B. fragilis induces DNA damage.
Paper: Gut microbiome in gastrointestinal cancer: a friend or foe?. Yang Liu, et al. Int J Biol Sci. 2022;18(10):4101-4117. PMC9274484, F4
Pathway figure: Gut microbiome in gastrointestinal cancer: a friend or foe?
